Pyrroles
organism not stated, Comparative Toxicogenomics Database, MeSH D011758

Pyrroles results in decreased activity of protein:
- TBXAS1 (PMID 2704033)
